# ERCC8
Organism: Homo sapiens

Complexes listed under this subunit:
- nucleotide-excision repair complex: ERCC1, POLD1, ERCC8, ERCC4 [Compleat; PMID 10644440, 12732143, 3290851]